EC 3.4.24.87: ADAMTS13 endopeptidase (BRENDA) (part 2 of 10)
Reaction: The enzyme cleaves the von Willebrand factor at bond Tyr842-/-Met843 within the A2 domain
Natural substrates and products in Homo sapiens: proteins + H2O -> peptides [Chung 2002, Plaimauer 2002, Dong 2002, Soejima 2003, Kokame 2003, Bowen 2003, Furlan 1996, Fujikawa 2001, Arai 2001, Zheng 2003, Majerus 2003, Kokame 2002]; von Willebrand factor + H2O -> ? (the cleavage site is exposed to the enzyme by conformational changes due to shear stress in the plasma, decrease of the multimeric pattern of enzyme and decreased activity results in bone marrow transplant-associated thrombotic microangiopathy, cleavage of peptide bond Tyr842-Met843, large hemostatically active multimers are cleaved to smaller less active forms, increased proteolytic degradation in patients suffering von Willebrand disease typ 2A) [Chung 2002]; von Willebrand factor + H2O -> ? (cleavage of peptide bond Tyr842-Met843, rapid degradation of multimers to smaller fragments, decreased activity results in bone marrow transplant-associated thrombotic microangiopathy and thrombotic thrombocytopenic pupura) [Plaimauer 2002]; von Willebrand factor + H2O -> 2 peptides of 176 kD and 140 kD (rapid physiological process that occurs on endothelial surfaces, activity is reduced by 87-100% in patients with thrombotic thrombocytopenic pupura) [Dong 2002]; von Willebrand factor + H2O -> 2 peptides of 140 kDa and 176 kDa (cleavage of the peptide bond Tyr842-Met843 within the A2 domain, enzyme deficiency causes lethal thrombotic thrombocytopenic purpura) [Soejima 2003]; von Willebrand factor + H2O -> 2 peptides of 140 kDa and 176 kDa (either congenital or acquired defects of the enzyme lead to thrombotic thromcytopenic purpura, cleavage of the peptide bond bond Tyr842-Met843 within the A2 domain, i.e. Tyr1605-Met1606 in von Willebrand factor UniProt Id P04275) [Kokame 2003]; von Willebrand factor + H2O -> 2 peptides of 140 kDa and 176 kDa (protein from plasma of patients suffering type I von Willebrand disease is more susceptible to proteolysis by the enzyme due to amino acid polymorphism heterozygous at position Tyr/Cys1584, phenotypic parameters, cleavage of the peptide bond Tyr842-Met843 within the A2 domain) [Bowen 2003]; von Willebrand factor + H2O -> ? (cleavage of peptide bond Tyr842-Met843, large hemostatically active multimers are cleaved to smaller less active forms, increased proteolytic degradation in patients suffering from von Willebrand disease typ 2A) [Furlan 1996]; von Willebrand factor + H2O -> 2 peptides of 140 kD and 65 kD (cleavage of peptide bond Tyr842-Met843) [Fujikawa 2001]; von Willebrand factor + H2O -> ? (decrease of the multimeric pattern of enzyme and decreased activity results in bone marrow transplant-associated thrombotid microangiopathy) [Arai 2001]
Natural substrates and products in Homo sapiens: proteins + H2O -> peptides (enzyme is involved in thrombotic thrombocytopenic purpura) [Zheng 2001]; von Willebrand factor + H2O -> ? [Zheng 2001, Anderson 2006, Shida 2008, Starke 2007, Dong 2007, Soejima 2006, De Cristofaro 2006, Turner 2006, Tao 2006, Lam 2007, Wu 2006, Gao 2006, Shenkman 2006, Fuchigami 2008, Gunther 2007, Akiyama 2009a, de Mast 2009, Moriki 2010, Scully 2010, de Groot 2009, Raife 2009, Feys 2009, Zheng 2010, Pos 2010, McGrath 2010]; von Willebrand factor + H2O -> ? [Claus 2010, Dwyre 2009, Niiya 2009, Meng 2009, Manea 2010, Kobayashi 2009, Hyun 2009, Taniguchi 2010, Skipwith 2010, Veyradier 2011, Zhang 2011, Ling 2018, Garland 2017, Graham 2019, South 2017, Rottensteiner 2019, Guo 2019, Kumar 2017, Clark 2018, Hassenpflug 2018, Connell 2016]; von Willebrand factor + H2O -> ? (enzyme deficiency causes lethal thrombotic thrombocytopenic purpura, cleavage of peptide bond Tyr1605-Met1606 resulting in limited platelet accumulation in microvascular thrombi (Tyr842-Met843 within the A2 domain, i.e. Tyr1605-Met1606 in von Willebrand factor UniProt Id P04275)) [Zheng 2003]; von Willebrand factor + H2O -> 2 peptides of 140 kDa and 176 kDa (large multimeric substrate, cleavage of the peptide bond Tyr842-Met843 within the A2 domain) [Majerus 2003]; von Willebrand factor + H2O -> 2 peptides (rapid physiological process that occurs on endothelial surfaces, reduced activity results in thrombotic thrombocytopenic pupura) [Kokame 2002]; von Willebrand factor + H2O -> ? (cleavage of Tyr842-Met843 within the A2 domain, i.e. Tyr1605-Met1606 in von Willebrand factor UniProt Id P04275) [Zanardelli 2006]; von Willebrand factor + H2O -> ? (ADAMTS13 cleaves the bond Tyr842-Met843 within the A2 domain, i.e. Tyr1605-Met1606 in von Willebrand factor UniProt Id P04275) [McKinnon 2008]; von Willebrand factor + H2O -> ? (amino acid position C1584 is necessary for enhanced von Willebrand factor proteolysis by ADAMTS13) [Keeney 2007]; von Willebrand factor + H2O -> ? (ADAMTS13 cleaves at the peptide bond Tyr842-Met843 within the A2 domain, i.e. Tyr1605-Met1606 in von Willebrand factor UniProt Id P04275) [Chung 2008]; von Willebrand factor + H2O -> ? (ADAMTS13 efficiently cleaves only the Tyr842-Met843 bond within the central A2 domain of multimeric von Willebrand factor (i.e. Tyr1605-Met1606 in von Willebrand factor UniProt Id P04275)) [Gao 2008]; von Willebrand factor + H2O; comment, then products: persistently elevated levels of von Willebrand factor in plasma during and after liver transplantation, while plasma levels of ADAMTS13 dropp during transplantation (not stated) [Pereboom 2009]
Natural substrates and products in Homo sapiens: von Willebrand factor + H2O -> ? (specific cleavage of ultra-large von Willebrand factor multimers) [Gardner 2009, Kato 2009, Uemura 2009]; von Willebrand factor + H2O -> von Willebrand factor 140-kD fragment + von Willebrand factor 176-kD fragment [Zheng 2009]; proteolysis can occur only once VWF has been unraveled from its globular conformation, either by high fluid shear stress in vivo or in the presence of denaturants in vitro, conditions that are able to promote the exposure of the VWF scissile bond [Zanardelli 2009]; von Willebrand factor + H2O -> von Willebrand factor 140-kD fragment + von Willebrand factor 176-kD fragment (ADAMTS-13 cleaves the Tyr1605-Met1606 bond in the VWF A2 domain, mechanisms of VWF recognition, cleavage analysis and kinetics under static and flow conditions, overview) [Zanardelli 2009]; von Willebrand factor + H2O -> von Willebrand factor fragments (ADAMTS13 cleaves von Willebrand factor to smaller less-active forms) [Zhao 2009]; von Willebrand factor + H2O -> von Willebrand factor 140-kD fragment + von Willebrand factor 176-kD fragment (ADAMTS-13 cleavage of von Willebrand factor strings secreted from stimulated and unstimulated HUVECs occurs at the position 1605-6 of the von Willebrand factor A2 domain) [Turner 2009]; removal of newly released ultralarge-von Willebrand factor strings or bundles anchored on endothelial cells by ADAMTS13 occurs rapidly and efficiently in the presence and in the absence of fluid shear stress, suggesting that the cell-bound ultra large-von Willebrand factor polymers may be preferred substrates for ADAMTS13 [Jin 2010]; von Willebrand factor + H2O -> von Willebrand factor fragments (ADAMTS13 cleaves von Willebrand factor at the Tyr1605-Met1606 bond) [Jin 2010]; von Willebrand factor + H2O -> ? (force-induced von Willebrand factor A2 domain unfolding of the substrate facilitates cleavage, using single VWF A1A2A3 tridomain polypeptides, structural destabilization of A1A2A3 was induced by 5- to 80-pN forces) [Wu 2010]; von Willebrand factor + H2O -> von Willebrand factor fragments [Chen 2010]; von Willebrand factor + H2O -> von Willebrand factor 140-kD fragment + von Willebrand factor 176-kD fragment (ADAMTS-13 cleaves von Willebrand factor (VWF) exclusively at the Tyr1605-Met1606 peptide bond in the A2 domain) [Lancellotti 2010]; von Willebrand factor + H2O -> ? (cleavage of ultra-large multimers) [Trionfini 2009]; von Willebrand factor + H2O -> von Willebrand factor fragments (ADAMTS13 specifically cleaves von Willebrand factor multimers at the site of the Tyr1605-Met1606 bond of the VWF-A2 domain) [Kosugi 2010]
Natural substrates and products in Homo sapiens: von Willebrand factor + H2O -> von Willebrand factor fragments (cleavage can also occur at the surface of endothelial cells. ADAMTS13 that is prebound to endothelial cells exhibits increased proteolysis of VWF as compared with ADAMTS13 present only in solution. Thus, cleavage of VWF occurs mainly at the endothelial cell surface) [Vomund 2009]; von Willebrand factor + H2O -> von Willebrand factor 140-kD fragment + von Willebrand factor 176-kD fragment (ADAMTS13 cleaves von Willebrand factor at the Tyr1605-Met1606 bond within the central A2 domain) [Varadi 2009]; von Willebrand factor + H2O -> von Willebrand factor fragments (cleavage of ultra large von Willebrand multimers into smaller fragments) [Hughes 2009]; thrombospondin1 and ADAMTS13 form complexes together in cells and in direct protein binding assays [Meng 2009]; von Willebrand factor + H2O -> ? (a catalysis-deficient ADAMTS13 P475S mutant does not show VWF-induced changes in conformation) [Sauna 2009]; von Willebrand factor + H2O -> von Willebrand factor fragments (cleavage at the Tyr1605-Met1606 bond within the van Willebrand factor A2 domain) [Larkin 2009]; MDTCS domain modelling and substrate recognition mode analysis, overview [Akiyama 2009b]; von Willebrand factor + H2O -> ? (specific for) [Akiyama 2009b]; ADAMTS13 binds to CD36, a transmembrane protein of endothelial cells and platelets, i.e. glycoprotein IV, not diminishing the proteolytic activity of ADAMTS13, but providing an anchor for ADAMTS13 on the surface of endothelial cells and platelets [George 2009]; von Willebrand factor + H2O -> von Willebrand factor fragments (specific cleavage of the long strings of ultra-large von Willebrand factor multimers) [George 2009]; ADAMTS13 contains eight thrombospondin type 1 repeats and binds to CD36, a transmembrane protein present on endothelial cells and platelets. CD36 also binds to thrombospondin-2 via three thrombospondin type 1 repeats in a manner competitive to ADAMTS13, overview [Davis 2009]; von Willebrand factor + H2O -> ? (ADAMTS13 cleaves ultra-large von Willebrand factor multimers) [Davis 2009]; von Willebrand factor 115 + H2O -> 10000 Da fragment of von Willebrand factor 115 + 7000 Da fragment of von Willebrand factor 115 (von Willebrand factor is cleaved at the Tyr1605-Met1606 bond in the von Willebrand factor A2 domain) [de Groot 2010]; von Willebrand factor + H2O -> ? (cleavage occurs at strand beta4 (Tyr1605-Met1606) in the structural core of the A2 domain. Ca2+ binding stabilizes the A2 domain and impedes its unfolding, and consequently protects it from cleavage by ADAMTS13) [Zhou 2011]
Natural substrates and products in Homo sapiens: von Willebrand factor + H2O -> ? (von Willebrand factor A2 domain unfolding is required for proteolysis by ADAMTS13, the ADAMTS13 cleavage site is at Tyr1605-Met1606) [Crawley 2011]; von Willebrand factor + H2O -> ? (ADAMTS13 specifically cleaves von Willbrand factor A2 domain between Tyr1605 and Met1606) [Hiura 2010]; von Willebrand factor + H2O -> ? (ADAMTS-13 has thiol reductase activity limited towards von Willebrand factor) [Lenting 2010]; von Willebrand factor + H2O -> ? (the disulfide-bond-reducing activity of ADAMTS-13 prevents covalent lateral association and increased platelet adherence of plasma-type von Willebrand factor multimers induced by high fluid shear stress) [Yeh 2010]; plasmin cleaves and ultimately inactivates the enzyme [Clark 2018]
Substrates and products in Homo sapiens: proteins + H2O -> peptides (enzyme is involved in thrombotic thrombocytopenic purpura) [Chung 2002]; von Willebrand factor + H2O -> 2 peptides (cleavage site is located in the A2 domain of the substrate, cleavage of peptide bond Tyr842-Met843) [Chung 2002]; von Willebrand factor + H2O -> ? (cleavage of peptide bond Tyr842-Met843, native and recombinant enzyme) [Plaimauer 2002]; von Willebrand factor + H2O -> 2 peptides of 176 kD and 140 kD (large multimeric complexes are reduced to smaller ones, cleavage of peptide bond Tyr842-Met843 in the vWFdomain A2) [Dong 2002, Zheng 2003]; von Willebrand factor + H2O -> 2 peptides of 140 kDa and 176 kDa (cleavage of the peptide bond Tyr842-Met843 within the A2 domain) [Soejima 2003, Bowen 2003, Majerus 2003]; von Willebrand factor + H2O -> 2 peptides of 140 kDa and 176 kDa (specific cleavage of the peptide bond Tyr842-Met843 within the A2 domain, i.e. Tyr1605-Met1606 in von Willebrand factor UniProt Id P04275) [Kokame 2003]; von Willebrand factor + H2O -> ? (VWF73, a region from D1596 to R1668 of von Willebrand factor, provides a minimal substrate for ADAMTS-13) [Kokame 2003]; VWF73 region of von Willebrand factor + H2O -> ? (with this minimal substrate urea is not required for cleavage, minimal substrate for ADAMTS-13) [Kokame 2003]; no activity with human fibrinogen, bovine serum albumin, and calf skin collagen [Furlan 1996]; von Willebrand factor + H2O -> 2 peptides (cleavage of peptide bond Tyr842-Met843) [Furlan 1996]; von Willebrand factor + H2O -> ? [Arai 2001, Zhou 2005, Matsukawa 2007, Wu 2010]; proteins + H2O -> peptides [Zheng 2001]; pro-von Willebrand factor is cleaved by pro-ADAMTS13 and by ADAMTS13 [Majerus 2003]; von Willebrand factor + H2O -> 2 peptides (large multimeric complexes are reduced to smaller ones, cleavage of peptide bond Tyr842-Met843) [Kokame 2002]; von Willebrand factor + H2O -> 2 peptides of 140 kDa and 176 kDa (complete proteolysis is observed at 37°C in the presence of BaCl2 while about 25% von Willebrand factor still binds to collagen when BaCl2 supplementation is omitted. Proteolysis kinetics at 22°C and 4°C is slower but complete) [Perutelli 2005a]; von Willebrand factor + H2O -> ? (important role for Asp1614 and surrounding charged residues in the binding and cleavage of the von Willebrand factor A2 domain) [Zanardelli 2006]; von Willebrand factor 115 (1554-1668) + H2O -> ? (A2 domain fragment) [Zanardelli 2006]; von Willebrand factor 115-A3 (1554-1874) + H2O -> ? (A2 domain fragment) [Zanardelli 2006]

References:
[Chung 2002] Chung, D.W.; Fujikawa, K. Processing of von Willebrand Factor by ADAMTS-13 (2002), Biochemistry, 41, 11065-11070.
[Plaimauer 2002] Plaimauer, B.; Zimmermann, K.; Volkel, D.; Antoine, G.; Kerschbaumer, R.; Jenab, P.; Furlan, M.; Gerritsen, H.; Lammle, B.; Schwarz, H.P.; Scheiflinger, F. Cloning, expression, and functional characterization of the von Willebrand factor-cleaving protease (ADAMTS13) (2002), Blood, 100, 3626-3632.
[Dong 2002] Dong, J.F.; Moake, J.L.; Nolasco, L.; Bernardo, A.; Arceneaux, W.; Shrimpton, C.N.; Schade, A.J.; McIntire, L.V.; Fujikawa, K.; Lopez, J.A. ADAMTS-13 rapidly cleaves newly secreted ultralarge von Willebrand factor multimers on the endothelial surface under flowing conditions (2002), Blood, 100, 4033-4039.
[Soejima 2003] Soejima, K.; Matsumoto, M.; Kokame, K.; Yagi, H.; Ishizashi, H.; Maeda, H.; Nozaki, C.; Miyata, T.; Fujimura, Y.; Nakagaki, T. ADAMTS-13 cysteine-rich/spacer domains are functionally essential for von Willebrand factor cleavage (2003), Blood, 102, 3232-3237.
[Kokame 2003] Kokame, K.; Matsumoto, M.; Fujimura, Y.; Miyata, T. VWF73, a region from D1596 to R1668 of von Willebrand factor, provides a minimal substrate for ADAMTS-13 (2003), Blood, 103, 607-612.
[Bowen 2003] Bowen, D.J.; Collins, P.W. An amino acid polymorphism in von Willebrand factor correlates with increased susceptibility to proteolysis by ADAMTS13 (2003), Blood, 103, 941-947.
[Furlan 1996] Furlan, M.; Robles, R.; Lamie, B. Partial purification and characterization of a protease from human plasma cleaving von Willebrand factor to fragments produced by in vivo proteolysis (1996), Blood, 87, 4223-4234.
[Fujikawa 2001] Fujikawa, K.; Suzuki, H.; McMullen, B.; Chung, D. Purification of human von Willebrand factor-cleaving protease and its identification as a new member of the metalloproteinase family (2001), Blood, 98, 1662-1666.
[Arai 2001] Arai, S.; Allan, C.; Streiff, M.; Hutchins, G.M.; Vogelsang, G.B.; Tsai, H.M. Von Willebrand factor-cleaving protease activity and proteolysis of von Willebrand factor in bone marrow transplant-associated thrombotic microangiopathy (2001), Hematol. J., 2, 292-299.
[Zheng 2001] Zheng, X.; Chung, D.; Takayama, T.K.; Majerus, E.M.; Sadler, J.E.; Fujikawa, K. Structure of von Willebrand factor-cleaving protease (ADAMTS13), a metalloprotease involved in thrombotic thrombocytopenic purpura (2001), J. Biol. Chem., 276, 41059-41063.
[Zheng 2003] Zheng, X.; Nishio, K.; Majerus, E.M.; Sadler, J.E. Cleavage of von Willebrand factor requires the spacer domain of the metalloprotease ADAMTS13 (2003), J. Biol. Chem., 278, 30136-30141.
[Majerus 2003] Majerus, E.M.; Zheng, X.; Tuley, E.A.; Sadler, J.E. Cleavage of the ADAMTS13 propeptide is not required for protease activity (2003), J. Biol. Chem., 278, 46643-46648.
[Kokame 2002] Kokame, K.; Matsumoto, M.; Soejima, K.; Yagi, H.; Ishizashi, H.; Funato, M.; Tamai, H.; Konno, M.; Kamide, K.; Kawano, Y.; Miyata, T.; Fujimura, Y. Mutations and common polymorphisms in ADAMTS13 gene responsible for von Willebrand factor-cleaving protease activity (2002), Proc. Natl. Acad. Sci. USA, 99, 11902-11907.
[Perutelli 2005a] Perutelli, P.; Amato, S.; Molinari, A.C. Cleavage of von Willebrand factor by ADAMTS-13 in vitro: effect of temperature and barium ions on the proteolysis kinetics (2005), Blood Coagul. Fibrinolysis, 16, 607-611.
[Zhou 2005] Zhou, W.; Dong, L.; Ginsburg, D.; Bouhassira, E.E.; Tsai, H.M. Enzymatically active ADAMTS13 variants are not inhibited by anti-ADAMTS13 autoantibodies: a novel therapeutic strategy? (2005), J. Biol. Chem., 280, 39934-39941.
[Zanardelli 2006] Zanardelli, S.; Crawley, J.T.; Chion, C.K.; Lam, J.K.; Preston, R.J.; Lane, D.A. ADAMTS13 substrate recognition of von Willebrand factor A2 domain (2006), J. Biol. Chem., 281, 1555-1563.
[Anderson 2006] Anderson, P.J.; Kokame, K.; Sadler, J.E. Zinc and calcium ions cooperatively modulate ADAMTS13 activity (2006), J. Biol. Chem., 281, 850-857.
[Matsukawa 2007] Matsukawa, M.; Kaikita, K.; Soejima, K.; Fuchigami, S.; Nakamura, Y.; Honda, T.; Tsujita, K.; Nagayoshi, Y.; Kojima, S.; Shimomura, H.; Sugiyama, S.; Fujimoto, K.; Yoshimura, M.; Nakagaki, T.; Ogawa, H. Serial changes in von Willebrand factor-cleaving protease (ADAMTS13) and prognosis after acute myocardial infarction (2007), Am. J. Cardiol., 100, 758-763.
[Shida 2008] Shida, Y.; Nishio, K.; Sugimoto, M.; Mizuno, T.; Hamada, M.; Kato, S.; Matsumoto, M.; Okuchi, K.; Fujimura, Y.; Yoshioka, A. Functional imaging of shear-dependent activity of ADAMTS13 in regulating mural thrombus growth under whole blood flow conditions (2008), Blood, 111, 1295-1298.
[McKinnon 2008] McKinnon, T.A.; Chion, A.C.; Millington, A.J.; Lane, D.A.; Laffan, M.A. N-linked glycosylation of VWF modulates its interaction with ADAMTS13 (2008), Blood, 111, 3042-3049.
[Starke 2007] Starke, R.; Machin, S.; Scully, M.; Purdy, G.; Mackie, I. The clinical utility of ADAMTS13 activity, antigen and autoantibody assays in thrombotic thrombocytopenic purpura (2007), Br. J. Haematol., 136, 649-655.
[Dong 2007] Dong, J.F. Structural and functional correlation of ADAMTS13 (2007), Curr. Opin. Hematol., 14, 270-276.
[Keeney 2007] Keeney, S.; Grundy, P.; Collins, P.W.; Bowen, D.J. C1584 in von Willebrand factor is necessary for enhanced proteolysis by ADAMTS13 in vitro (2007), Haemophilia, 13, 405-408.
[Soejima 2006] Soejima, K.; Nakamura, H.; Hirashima, M.; Morikawa, W.; Nozaki, C.; Nakagaki, T. Analysis on the molecular species and concentration of circulating ADAMTS13 in blood (2006), J. Biochem., 139, 147-154.
[De Cristofaro 2006] De Cristofaro, R.; Peyvandi, F.; Baronciani, L.; Palla, R.; Lavoretano, S.; Lombardi, R.; Di Stasio, E.; Federici, A.B.; Mannucci, P.M. Molecular mapping of the chloride-binding site in von Willebrand factor (VWF): energetics and conformational effects on the VWF/ADAMTS-13 interaction (2006), J. Biol. Chem., 281, 30400-30411.
[Chung 2008] Chung, M.C.; Popova, T.G.; Jorgensen, S.C.; Dong, L.; Chandhoke, V.; Bailey, C.L.; Popov, S.G. Degradation of circulating von Willebrand factor and its regulator ADAMTS13 implicates secreted Bacillus anthracis metalloproteases in anthrax consumptive coagulopathy (2008), J. Biol. Chem., 283, 9531-9542.
[Turner 2006] Turner, N.; Nolasco, L.; Tao, Z.; Dong, J.F.; Moake, J. Human endothelial cells synthesize and release ADAMTS-13 (2006), J. Thromb. Haemost., 4, 1396-1404.
[Tao 2006] Tao, Z.; Anthony, K.; Peng, Y.; Choi, H.; Nolasco, L.; Rice, L.; Moake, J.L.; Dong, J.F. Novel ADAMTS-13 mutations in an adult with delayed onset thrombotic thrombocytopenic purpura (2006), J. Thromb. Haemost., 4, 1931-1935.
[Lam 2007] Lam, J.K.; Chion, C.K.; Zanardelli, S.; Lane, D.A.; Crawley, J.T. Further characterization of ADAMTS-13 inactivation by thrombin (2007), J. Thromb. Haemost., 5, 1010-1018.
[Wu 2006] Wu, J.J.; Fujikawa, K.; McMullen, B.A.; Chung, D.W. Characterization of a core binding site for ADAMTS-13 in the A2 domain of von Willebrand factor (2006), Proc. Natl. Acad. Sci. USA, 103, 18470-18474.
[Gao 2006] Gao, W.; Anderson, P.J.; Majerus, E.M.; Tuley, E.A.; Sadler, J.E. Exosite interactions contribute to tension-induced cleavage of von Willebrand factor by the antithrombotic ADAMTS13 metalloprotease (2006), Proc. Natl. Acad. Sci. USA, 103, 19099-19104.
[Shenkman 2006] Shenkman, B.; Budde, U.; Angerhaus, D.; Lubetsky, A.; Savion, N.; Seligsohn, U.; Varon, D. ADAMTS-13 regulates platelet adhesion under flow. A new method for differentiation between inherited and acquired thrombotic thrombocytopenic purpura (2006), Thromb. Haemost., 96, 160-166.
[Fuchigami 2008] Fuchigami, S.; Kaikita, K.; Soejima, K.; Matsukawa, M.; Honda, T.; Tsujita, K.; Nagayoshi, Y.; Kojima, S.; Nakagaki, T.; Sugiyama, S.; Ogawa, H. Changes in plasma von Willebrand factor-cleaving protease (ADAMTS13) levels in patients with unstable angina (2008), Thromb. Res., 122, 618-623.
[Gunther 2007] Gunther, K.; Garizio, D.; Nesara, P. ADAMTS13 activity and the presence of acquired inhibitors in human immunodeficiency virus-related thrombotic thrombocytopenic purpura (2007), Transfusion, 47, 1710-1716.
[Gao 2008] Gao, W.; Anderson, P.J.; Sadler, J.E. Extensive contacts between ADAMTS13 exosites and von Willebrand factor domain A2 contribute to substrate specificity (2008), Blood, 112, 1713-1719.
[Akiyama 2009a] Akiyama, M.; Takeda, S.; Kokame, K.; Takagi, J.; Miyata, T. Production, crystallization and preliminary crystallographic analysis of an exosite-containing fragment of human von Willebrand factor-cleaving proteinase ADAMTS13 (2009), Acta Crystallogr. Sect. F, 65, 739-742.
[Pereboom 2009] Pereboom, I.T.; Adelmeijer, J.; van Leeuwen, Y.; Hendriks, H.G.; Porte, R.J.; Lisman, T. Development of a severe von Willebrand factor/ADAMTS13 dysbalance during orthotopic liver transplantation (2009), Am. J. Transplant., 9, 1189-1196.
[de Mast 2009] de Mast, Q.; Groot, E.; Asih, P.B.; Syafruddin, D.; Oosting, M.; Sebastian, S.; Ferwerda, B.; Netea, M.G.; de Groot, P.G.; van der Ven, A.J.; Fijnheer, R. ADAMTS13 deficiency with elevated levels of ultra-large and active von Willebrand factor in P. falciparum and P. vivax malaria (2009), Am. J. Trop. Med. Hyg., 80, 492-498.
[Moriki 2010] Moriki, T.; Maruyama, I.N.; Igari, A.; Ikeda, Y.; Murata, M. Identification of ADAMTS13 peptide sequences binding to von Willebrand factor (2010), Biochem. Biophys. Res. Commun., 391, 783-788.
[Scully 2010] Scully, M. Inhibitory anti-ADAMTS 13 antibodies: measurement and clinical application (2010), Blood Rev., 24, 11-16.
[Gardner 2009] Gardner, M.; Chion, C.; Groot, R.; Shah, A.; Crawley, J.; Lane, D. A functional calcium-binding site in the metalloprotease domain of ADAMTS13 (2009), Blood, 113, 1149-1157.
[Zheng 2009] Zheng, X. A team player: The disintegrin domain of ADAMTS13 (2009), Blood, 113, 5373-5374.
[de Groot 2009] de Groot, R.; Bardhan, A.; Ramroop, N.; Lane, D.A.; Crawley, J.T. Essential role of the disintegrin-like domain in ADAMTS13 function (2009), Blood, 113, 5609-5616.
[Raife 2009] Raife, T.J.; Cao, W.; Atkinson, B.S.; Bedell, B.; Montgomery, R.R.; Lentz, S.R.; Johnson, G.F.; Zheng, X.L. Leukocyte proteases cleave von Willebrand factor at or near the ADAMTS13 cleavage site (2009), Blood, 114, 1666-1674.
[Zanardelli 2009] Zanardelli, S.; Chion, A.C.; Groot, E.; Lenting, P.J.; McKinnon, T.A.; Laffan, M.A.; Tseng, M.; Lane, D.A. A novel binding site for ADAMTS13 constitutively exposed on the surface of globular VWF (2009), Blood, 114, 2819-2828.
[Zhao 2009] Zhao, B.Q.; Chauhan, A.K.; Canault, M.; Patten, I.S.; Yang, J.J.; Dockal, M.; Scheiflinger, F.; Wagner, D.D. von Willebrand factor-cleaving protease ADAMTS13 reduces ischemic brain injury in experimental stroke (2009), Blood, 114, 3329-3334.
[Feys 2009] Feys, H.B.; Pareyn, I.; Vancraenenbroeck, R.; De Maeyer, M.; Deckmyn, H.; Van Geet, C.; Vanhoorelbeke, K. Mutation of the H-bond acceptor S119 in the ADAMTS13 metalloprotease domain reduces secretion and substrate turnover in a patient with congenital thrombotic thrombocytopenic purpura (2009), Blood, 114, 4749-4752.
[Turner 2009] Turner, N.A.; Nolasco, L.; Ruggeri, Z.M.; Moake, J.L. Endothelial cell ADAMTS-13 and VWF: production, release, and VWF string cleavage (2009), Blood, 114, 5102-5111.
[Zheng 2010] Zheng, X. ADAMTS13 testing: Why bother? (2010), Blood, 115, 1475-1476.
[Pos 2010] Pos, W.; Crawley, J.T.; Fijnheer, R.; Voorberg, J.; Lane, D.A.; Luken, B.M. An autoantibody epitope comprising residues R660, Y661, and Y665 in the ADAMTS13 spacer domain identifies a binding site for the A2 domain of VWF (2010), Blood, 115, 1640-1649.
[Jin 2010] Jin, S.Y.; Skipwith, C.G.; Zheng, X.L. Amino acid residues Arg(659), Arg(660), and Tyr(661) in the spacer domain of ADAMTS13 are critical for cleavage of von Willebrand factor (2010), Blood, 115, 2300-2310.
[McGrath 2010] McGrath, R.T.; McKinnon, T.A.; Byrne, B.; OKennedy, R.; Terraube, V.; McRae, E.; Preston, R.J.; Laffan, M.A.; ODonnell, J.S. Expression of terminal alpha2-6-linked sialic acid on von Willebrand factor specifically enhances proteolysis by ADAMTS13 (2010), Blood, 115, 2666-2673.
[Wu 2010] Wu, T.; Lin, J.; Cruz, M.A.; Dong, J.F.; Zhu, C. Force-induced cleavage of single VWFA1A2A3 tridomains by ADAMTS-13 (2010), Blood, 115, 370-378.
[Chen 2010] Chen, J.; Fu, X.; Wang, Y.; Ling, M.; McMullen, B.; Kulman, J.; Chung, D.W.; Lopez, J.A. Oxidative modification of von Willebrand factor by neutrophil oxidants inhibits its cleavage by ADAMTS13 (2010), Blood, 115, 706-712.
[Claus 2010] Claus, R.A.; Bockmeyer, C.L.; Sossdorf, M.; Loesche, W. The balance between von-Willebrand factor and its cleaving protease ADAMTS13: biomarker in systemic inflammation and development of organ failure? (2010), Curr. Mol. Med., 10, 236-248.
[Lancellotti 2010] Lancellotti, S.; De Filippis, V.; Pozzi, N.; Peyvandi, F.; Palla, R.; Rocca, B.; Rutella, S.; Pitocco, D.; Mannucci, P.M.; De Cristofaro, R. Formation of methionine sulfoxide by peroxynitrite at position 1606 of von Willebrand factor inhibits its cleavage by ADAMTS-13: a new prothrombotic mechanism in diseases associated with oxidative stress (2010), Free Radic. Biol. Med., 48, 446-456.
[Trionfini 2009] Trionfini, P.; Tomasoni, S.; Galbusera, M.; Motto, D.; Longaretti, L.; Corna, D.; Remuzzi, G.; Benigni, A. Adenoviral-mediated gene transfer restores plasma ADAMTS13 antigen and activity in ADAMTS13 knockout mice (2009), Gene Ther., 16, 1373-1379.
[Kato 2009] Kato, R.; Shinohara, A.; Sato, J. ADAMTS13 deficiency, an important cause of thrombocytopenia during pregnancy (2009), Int. J. Obstet. Anesth., 18, 73-77.
[Kosugi 2010] Kosugi, N.; Tsurutani, Y.; Isonishi, A.; Hori, Y.; Matsumoto, M.; Fujimura, Y. Influenza A infection triggers thrombotic thrombocytopenic purpura by producing the anti-ADAMTS13 IgG inhibitor (2010), Intern. Med., 49, 689-693.
[Vomund 2009] Vomund, A.N.; Majerus, E.M. ADAMTS13 bound to endothelial cells exhibits enhanced cleavage of von Willebrand factor (2009), J. Biol. Chem., 284, 30925-30932.
[Dwyre 2009] Dwyre, D.M.; Dursteler, B.; Nashelsky, M.; Friedman, K.D.; Raife, T.J. Value of ADAMTS13 activity and inhibitor in the postmortem diagnosis of thrombotic thrombocytopenic purpura (2009), J. Clin. Apher., 24, 106-110.
[Varadi 2009] Varadi, K.; Rottensteiner, H.; Vejda, S.; Weber, A.; Muchitsch, E.M.; Turecek, P.L.; Ehrlich, H.J.; Scheiflinger, F.; Schwarz, H.P. Species-dependent variability of ADAMTS13-mediated proteolysis of human recombinant von Willebrand factor (2009), J. Thromb. Haemost., 7, 1134-1142.
[Hughes 2009] Hughes, C.; McEwan, J.R.; Longair, I.; Hughes, S.; Cohen, H.; Machin, S.; Scully, M. Cardiac involvement in acute thrombotic thrombocytopenic purpura: association with troponin T and IgG antibodies to ADAMTS 13 (2009), J. Thromb. Haemost., 7, 529-536.
[Niiya 2009] Niiya, M.; Endo, M.; Shang, D.; Zoltick, P.; Muvarak, N.; Cao, W.; Jin, S.; Skipwith, C.; Motto, D.; Flake, A.; Zheng, X. Correction of ADAMTS13 deficiency by in utero gene transfer of lentiviral vector encoding ADAMTS13 genes (2009), Mol. Ther., 17, 34-41.
[Meng 2009] Meng, H.; Zhang, X.; Blaivas, M.; Wang, M.M. Localization of blood proteins thrombospondin1 and ADAMTS13 to cerebral corpora amylacea (2009), Neuropathology, 29, 664-671.
[Manea 2010] Manea, M.; Tati, R.; Karlsson, J.; Békássy, Z.; Karpman, D. Biologically active ADAMTS13 is expressed in renal tubular epithelial cells (2010), Pediatr. Nephrol., 25, 87-96.
[Sauna 2009] Sauna, Z.E.; Okunji, C.; Hunt, R.C.; Gupta, T.; Allen, C.E.; Plum, E.; Blaisdell, A.; Grigoryan, V.; Geetha, S.; Fathke, R.; Soejima, K.; Kimchi-Sarfaty, C. Characterization of conformation-sensitive antibodies to ADAMTS13, the von Willebrand cleavage protease (2009), PLoS ONE, 4, e6506.
[Larkin 2009] Larkin, D.; de Laat, B.; Jenkins, P.V.; Bunn, J.; Craig, A.G.; Terraube, V.; Preston, R.J.; Donkor, C.; Grau, G.E.; van Mourik, J.A.; ODonnell, J.S. Severe Plasmodium falciparum malaria is associated with circulating ultra-large von Willebrand multimers and ADAMTS13 inhibition (2009), PLoS Pathog., 5, e1000349.
[Akiyama 2009b] Akiyama, M.; Takeda, S.; Kokame, K.; Takagi, J.; Miyata, T. Crystal structures of the noncatalytic domains of ADAMTS13 reveal multiple discontinuous exosites for von Willebrand factor (2009), Proc. Natl. Acad. Sci. USA, 106, 19274-19279.
[Uemura 2009] Uemura, T.; Kaikita, K.; Yamabe, H.; Soejima, K.; Matsukawa, M.; Fuchigami, S.; Tanaka, Y.; Morihisa, K.; Enomoto, K.; Sumida, H.; Sugiyama, S.; Ogawa, H. Changes in plasma von Willebrand factor and ADAMTS13 levels associated with left atrial remodeling in atrial fibrillation (2009), Thromb. Res., 124, 28-32.
[Kobayashi 2009] Kobayashi, T.; Wada, H.; Usui, M.; Sakurai, H.; Matsumoto, T.; Nobori, T.; Katayama, N.; Uemoto, S.; Ishizashi, H.; Matsumoto, M.; Fujimura, Y.; Isaji, S. Decreased ADAMTS13 levels in patients after living donor liver transplantation (2009), Thromb. Res., 124, 541-545.
[Hyun 2009] Hyun, J.; Kim, H.K.; Kim, J.E.; Lim, M.G.; Jung, J.S.; Park, S.; Cho, H.I. Correlation between plasma activity of ADAMTS-13 and coagulopathy, and prognosis in disseminated intravascular coagulation (2009), Thromb. Res., 124, 75-79.
[Taniguchi 2010] Taniguchi, S.; Hashiguchi, T.; Ono, T.; Takenouchi, K.; Nakayama, K.; Kawano, T.; Kato, K.; Matsushita, R.; Nagatomo, M.; Nakamura, S.; Nakashima, T.; Maruyama, I. Association between reduced ADAMTS13 and diabetic nephropathy (2010), Thromb. Res., 125, e310-e316.
[George 2009] George, J. ADAMTS13: What it does, how it works, and why its important (2009), Transfusion, 49, 196-198.
[Davis 2009] Davis, A.K.; Makar, R.S.; Stowell, C.P.; Kuter, D.J.; Dzik, W.H. ADAMTS13 binds to CD36: a potential mechanism for platelet and endothelial localization of ADAMTS13 (2009), Transfusion, 49, 206-213.
[de Groot 2010] de Groot, R.; Lane, D.A.; Crawley, J.T. The ADAMTS13 metalloprotease domain: roles of subsites in enzyme activity and specificity (2010), Blood, 116, 3064-3072.
[Zhou 2011] Zhou, M.; Dong, X.; Baldauf, C.; Chen, H.; Zhou, Y.; Springer, T.A.; Luo, X.; Zhong, C.; Graeter, F.; Ding, J. A novel calcium-binding site of von Willebrand factor A2 domain regulates its cleavage by ADAMTS13 (2011), Blood, 117, 4623-4631.
[Crawley 2011] Crawley, J.T.; de Groot, R.; Xiang, Y.; Luken, B.M.; Lane, D.A. Unraveling the scissile bond: how ADAMTS13 recognizes and cleaves von Willebrand factor (2011), Blood, 118, 3212-3221.
[Hiura 2010] Hiura, H.; Matsui, T.; Matsumoto, M.; Hori, Y.; Isonishi, A.; Kato, S.; Iwamoto, T.; Mori, T.; Fujimura, Y. Proteolytic fragmentation and sugar chains of plasma ADAMTS13 purified by a conformation-dependent monoclonal antibody (2010), J. Biochem., 148, 403-411.
[Skipwith 2010] Skipwith, C.G.; Cao, W.; Zheng, X.L. Factor VIII and platelets synergistically accelerate cleavage of von Willebrand factor by ADAMTS13 under fluid shear stress (2010), J. Biol. Chem., 285, 28596-28603.
[Lenting 2010] Lenting, P.; Rastegarlari, G. ADAMTS-13: Double trouble for von Willebrand factor (2010), J. Thromb. Haemost., 8, 2775-2777.
[Yeh 2010] Yeh, H.C.; Zhou, Z.; Choi, H.; Tekeoglu, S.; May, W.; Wang, C.; Turner, N.; Scheiflinger, F.; Moake, J.L.; Dong, J.F. Disulfide bond reduction of von Willebrand factor by ADAMTS-13 (2010), J. Thromb. Haemost., 8, 2778-2788.
[Veyradier 2011] Veyradier, A.; Coppo, P. ADAMTS13, von Willebrand factor specific cleaving protease (2011), Med. Sci. (Paris), 27, 1097-1105.
[Zhang 2011] Zhang, J.; Ma, Z.; Dong, N.; Liu, F.; Su, J.; Zhao, Y.; Shen, F.; Wang, A.; Ruan, C. A conformation-sensitive monoclonal antibody against the A2 domain of von Willebrand factor reduces its proteolysis by ADAMTS13 (2011), PLoS ONE, 6, e22157.
[Ling 2018] Ling, J.; Ma, Z.; Liu, L.; Yin, J.; Su, J.; Shen, F.; Xie, L.; Hu, S. Identification of a crucial tryptophan residue in ADAMTS13 required for its secretion and enzymatic activity (2018), Clin. Exp. Pharmacol. Physiol., 45, 1181-1186 .
[Garland 2017] Garland, K.S.; Reitsma, S.E.; Shirai, T.; Zilberman-Rudenko, J.; Tucker, E.I.; Gailani, D.; Gruber, A.; McCarty, O.J.T.; Puy, C. Removal of the C-terminal domains of ADAMTS13 by activated coagulation factor XI induces platelet adhesion on endothelial cells under flow conditions (2017), Front. Med., 4, 232 .
[Graham 2019] Graham, S.M.; Chen, J.; Le, J.; Ling, M.; Chung, D.W.; Liles, W.C.; Lopez, J.A. Von Willebrand factor adhesive activity and ADAMTS13 protease activity in HIV-1-infected men (2019), Int. J. Med. Sci., 16, 276-284 .
[South 2017] South, K.; Freitas, M.O.; Lane, D.A. A model for the conformational activation of the structurally quiescent metalloprotease ADAMTS13 by von Willebrand factor (2017), J. Biol. Chem., 292, 5760-5769 .
[Rottensteiner 2019] Rottensteiner, H.; Kaufmann, S.; Rathgeb, A.; Kink, B.; Plaimauer, B.; Matthiessen, P.; Hann, S.; Scheiflinger, F. Temperature-dependent irreversible conformational change of recombinant ADAMTS13 upon metal ion chelation (2019), J. Thromb. Haemost., 17, 995-1002 .
[Guo 2019] Guo, R.; Xie, Y.; Yang, J.; Lu, H.; Ye, P.; Jin, L.; Lin, W. Increasing plasma ADAMTS13 activity is associated with HBeAg seroconversion in chronic hepatitis B patients during 5 years of entecavir treatment (2019), Sci. Rep., 9, 5916 .
[Kumar 2017] Kumar, M.; Cao, W.; McDaniel, J.K.; Pham, H.P.; Raju, D.; Nawalinski, K.; Frangos, S.; Kung, D.; Zager, E.; Kasner, S.E.; Levine, J.M.; Zheng, X.L. Plasma ADAMTS13 activity and von Willebrand factor antigen and activity in patients with subarachnoid haemorrhage (2017), Thromb. Haemost., 117, 691-699 .
[Clark 2018] Clark, C.C.; Mebius, M.M.; de Maat, S.; Tielens, A.G.M.; de Groot, P.G.; Urbanus, R.T.; Fijnheer, R.; Hazenberg, B.P.C.; van Hellemond, J.J.; Maas, C. Truncation of ADAMTS13 by plasmin enhances its activity in plasma (2018), Thromb. Haemost., 118, 471-479 .
[Hassenpflug 2018] Hassenpflug, W.A.; Obser, T.; Bode, J.; Oyen, F.; Budde, U.; Schneppenheim, S.; Schneppenheim, R.; Brehm, M.A. Genetic and Functional Characterization of ADAMTS13 variants in a patient cohort with Upshaw-Schulman syndrome investigated in Germany (2018), Thromb. Haemost., 118, 709-722 .
[Connell 2016] Connell, N.T.; Cheves, T.; Sweeney, J.D. Effect of ADAMTS13 activity turnaround time on plasma utilization for suspected thrombotic thrombocytopenic purpura (2016), Transfusion, 56, 354-359 .